Tetrahydrofolate interconversion in Haemophilus ducreyi (strain 35000HP / ATCC 700724)

Class: One-carbon metabolism

Member: Formate--tetrahydrofolate ligase, gene fhs (HD_1282), UniProt Q7VLW6, EC 6.3.4.3
  (6S)-5,6,7,8-tetrahydrofolate + formate + ATP = (6R)-10-formyltetrahydrofolate + ADP + phosphate [RHEA:20221]
  Evidence for the pathway: by sequence model
Member: Bifunctional protein FolD, gene folD (HD_1108), UniProt Q7VM86, EC 1.5.1.5, 3.5.4.9
  (6R)-5,10-methylene-5,6,7,8-tetrahydrofolate + NADP(+) = (6R)-5,10-methenyltetrahydrofolate + NADPH [RHEA:22812]
  (6R)-5,10-methenyltetrahydrofolate + H2O = (6R)-10-formyltetrahydrofolate + H(+) [RHEA:23700]
  Evidence for the pathway: by sequence model
